Organism: Shewanellaceae
Source: RegPrecise 3
Regulator type: Transcription factor
Regulation mode: repressor
Genomes: Shewanella sp MR-4 (14 genes); Shewanella sp MR-7 (14 genes); Shewanella sp ANA-3 (14 genes); Shewanella oneidensis MR-1 (14 genes); Shewanella piezotolerans WP3 (13 genes); Shewanella denitrificans OS217 (12 genes); Shewanella frigidimarina NCIMB 400 (11 genes); Shewanella putrefaciens CN-32 (18 genes); Shewanella loihica PV-4 (15 genes); Shewanella baltica OS155 (19 genes); Shewanella amazonensis SB2B (13 genes); Shewanella sp W3-18-1 (18 genes); Shewanella woodyi ATCC 51908 (13 genes); Shewanella pealeana ATCC 700345 (14 genes); Shewanella sediminis HAW-EB3 (15 genes); Shewanella halifaxensis HAW-EB4 (13 genes)
Most common sites: GGACGTCT-(0)-AGAAGTTT, GGACGTCT-(0)-AAATGTAC, AAACATCT-(0)-AGACGTCT, AGACGTCC-(0)-AGACATCT, AAACTTCT-(0)-AGACGTCC, AGATGTCT-(0)-GGACGTCT

Regulated gene orthologs, most conserved first:
- metA (Homoserine O-succinyltransferase (EC 2.3.1.46)): 16 of 16 genomes (Shewmr4_2598, Shewmr7_2665, Shewana3_2772, SO1676, swp_3392, Sden_2588, Sfri_1336, Sputcn32_1395, Shew_2551, Sbal_1493, Sama_1374, Sputw3181_2706, Swoo_3204, Spea_2784, Ssed_1472, Shal_2884)
- metB (Cystathionine gamma-synthase (EC 2.5.1.48)): 16 of 16 genomes (Shewmr4_3439, Shewmr7_0512, Shewana3_3614, SO4056, swp_4557, Sden_0615, Sfri_3551, Sputcn32_0616, Shew_0520, Sbal_3776, Sama_3171, Sputw3181_3554, Swoo_0622, Spea_0560, Ssed_4041, Shal_0622)
- metL (Aspartokinase (EC 2.7.2.4) / Homoserine dehydrogenase (EC 1.1.1.3)): 16 of 16 genomes (Shewmr4_3438, Shewmr7_0513, Shewana3_3613, SO4055, swp_4556, Sden_0616, Sfri_3550, Sputcn32_0617, Shew_0521, Sbal_3775, Sama_3170, Sputw3181_3553, Swoo_0623, Spea_0561, Ssed_4040, Shal_0623)
- metK (S-adenosylmethionine synthetase (EC 2.5.1.6)): 16 of 16 genomes (Shewmr4_0772, Shewmr7_3251, Shewana3_3354, SO0929, swp_4245, Sden_1082, Sfri_0646, Sputcn32_0871, Shew_0751, Sbal_0826, Sama_2760, Sputw3181_3302, Swoo_0875, Spea_0787, Ssed_0873, Shal_0843)
- metH (5-methyltetrahydrofolate--homocysteine methyltransferase (EC 2.1.1.13)): 16 of 16 genomes (Shewmr4_0838, Shewmr7_3184, Shewana3_3282, SO1030, swp_0992, Sden_1115, Sfri_0872, Sputcn32_2965, Shew_0710, Sbal_3368, Sama_0758, Sputw3181_0982, Swoo_4088, Spea_3384, Ssed_3739, Shal_3462)
- metJ (S-adenosylmethionine-responsive transcriptional repressor MetJ): 16 of 16 genomes (Shewmr4_3440, Shewmr7_0511, Shewana3_3615, SO4057, swp_4558, Sden_0614, Sfri_3552, Sputcn32_0615, Shew_0519, Sbal_3777, Sama_3172, Sputw3181_3555, Swoo_0621, Spea_0559, Ssed_4042, Shal_0621)
- msrA (Peptide methionine sulfoxide reductase MsrA (EC 1.8.4.11)): 16 of 16 genomes (Shewmr4_2030, Shewmr7_1945, Shewana3_2133, SO2337, swp_2608, Sden_1784, Sfri_1933, Sputcn32_1883, Shew_1923, Sbal_4510, Sama_1707, Sputw3181_2125, Swoo_2276, Spea_2248, Ssed_2331, Shal_2236)
- metT (Methionine transporter MetT, NhaC antiporter family): 16 of 16 genomes (Shewmr4_0919, Shewmr7_0954, Shewana3_0918, SO1087, swp_4410, Sden_0687, Sfri_0570, Sputcn32_0924, Shew_3178, Sbal_0903, Sama_2935, Sputw3181_3252, Swoo_3871, Spea_0677, Ssed_3934, Shal_0735)
- metF (5,10-methylenetetrahydrofolate reductase (EC 1.5.1.20)): 15 of 16 genomes (Shewmr4_3437, Shewmr7_0514, Shewana3_3612, SO4054, Sden_0642, Sfri_3547, Sputcn32_0618, Shew_0522, Sbal_3774, Sama_3169, Sputw3181_3552, Swoo_0624, Spea_0562, Ssed_4039, Shal_0624)
- metR (Homocysteine-responsive transcriptional regulator of methionine metabolism, LysR family): 15 of 16 genomes (Shewmr4_3300, Shewmr7_0653, Shewana3_3470, SO0817, swp_1138, Sden_0731, Sfri_0826, Sputcn32_3173, Shew_2987, Sbal_0666, Sama_2628, Sputw3181_0770, Swoo_3732, Spea_3203, Ssed_3556)
- COG3126 (Lipoprotein-related protein): 14 of 16 genomes (Shewmr4_2599, Shewmr7_2666, Shewana3_2773, SO1675, swp_3393, Sputcn32_1394, Shew_2552, Sbal_1492, Sama_1373, Sputw3181_2707, Swoo_3205, Spea_2785, Ssed_1471, Shal_2885)
- metY (O-acetylhomoserine sulfhydrylase (EC 2.5.1.49) / O-succinylhomoserine sulfhydrylase (EC 2.5.1.48)): 14 of 16 genomes (Shewmr4_0928, Shewmr7_0966, Shewana3_0930, SO1095, swp_4408, Sden_0823, Sfri_3160, Sputcn32_0932, Shew_2710, Sbal_0916, Sputw3181_3244, Swoo_3427, Ssed_3283, Shal_0737)
- btuB (TonB-dependent outer membrane transporter for vitamin B12): 13 of 16 genomes (Shewmr4_3302, Shewmr7_0651, Shewana3_3472, SO0815, swp_3945, Sputcn32_3176, Shew_2990, Sbal_0663, Sama_2631, Sputw3181_0767, Spea_3206, Ssed_3559, Shal_3286)
- metE (5-methyltetrahydropteroyltriglutamate--homocysteine methyltransferase (EC 2.1.1.14)): 12 of 16 genomes (Shewmr4_3299, Shewmr7_0654, Shewana3_3469, SO0818, Sden_0732, Sputcn32_3172, Shew_2986, Sbal_0667, Sama_2627, Sputw3181_0771, Spea_3202, Ssed_3555)
- metC (Cystathionine beta-lyase (EC 4.4.1.8)): 6 of 16 genomes (swp_3096, Shew_1789, Swoo_2120, Spea_2520, Ssed_2496, Shal_1732)
- pcbC (putative 2OG-Fe(II) oxygenase): 3 of 16 genomes (Sputcn32_0728, Sbal_0311, Sputw3181_3445)
- mdeA2 (Methionine gamma-lyase (EC 4.4.1.11)): 3 of 16 genomes (Sputcn32_0729, Sbal_0312, Sputw3181_3444)
- mmuM (Homocysteine S-methyltransferase (EC 2.1.1.10)): 3 of 16 genomes (Sputcn32_3865, Sbal_3090, Sputw3181_0088)
- mmuP (S-methylmethionine transporter): 3 of 16 genomes (Sputcn32_3864, Sbal_3089, Sputw3181_0089)

Regulog: MetJ - Shewanellaceae
Biological process: Methionine biosynthesis; Methionine metabolism
Effector: S-adenosylmethionine
Regulator family: MetJ
